# ureidoglycolate dehydrogenase (NAD+)
EC 1.1.1.350
Class: Oxidoreductases > Acting on the CH-OH group of donors > With NAD+ or NADP+ as acceptor
Systematic name: (S)-ureidoglycolate:NAD+ oxidoreductase

Reaction
- (S)-ureidoglycolate + NAD+ = N-carbamoyl-2-oxoglycine + NADH + H+

Reactions in KEGG
- (S)-Ureidoglycolate + NAD+ <=> Oxalureate + NADH + H+ (R02935)

Substrates
- (S)-ureidoglycolate; NAD+

Products
- N-carbamoyl-2-oxoglycine; NADH; H+

Pathways
- Purine metabolism (map00230)
- Metabolic pathways (map01100)
- Microbial metabolism in diverse environments (map01120)

Comment
- Involved in catabolism of purines. The enzyme from the bacterium Escherichia coli is specific for NAD+ [2]. cf. EC 1.1.1.154, ureidoglycolate dehydrogenase [NAD(P)+].

Orthologs
- ureidoglycolate dehydrogenase (NAD+) (allD, K00073): E. coli allD

History
- EC 1.1.1.350 created 2013

References
- Cusa E et al. Genetic analysis of a chromosomal region containing genes required for assimilation of allantoin nitrogen and linked glyoxylate metabolism in Escherichia coli. J Bacteriol 181:7479-84 (1999) PMID:10601204
- Kim MI et al. Structural and functional insights into (S)-ureidoglycolate dehydrogenase, a metabolic branch point enzyme in nitrogen utilization. PLoS One 7:e52066 (2012) PMID:23284870
